Curated chemical-gene interactions, Comparative Toxicogenomics Database (part 1 of 6)
Organism: Danio rerio

Interactions in context:
- [the compound results in increased abundance of Particulate Matter] which results in decreased expression of A2M2E protein (PMID 34057650)
- [the compound results in increased abundance of Particulate Matter] which results in decreased expression of AANAT2 mRNA (PMID 34057650)
- [the compound results in increased abundance of Particulate Matter] which results in decreased expression of ABCA1B protein (PMID 34057650)
- [the compound results in increased abundance of Particulate Matter] which results in decreased expression of ABCB5 protein (PMID 34057650)
- [the compound results in increased abundance of Particulate Matter] which results in increased expression of ABCB6A mRNA (PMID 34057650)
- [the compound results in increased abundance of Particulate Matter] which results in increased expression of ABCB6A protein (PMID 34057650)
- [the compound results in increased abundance of Particulate Matter] which results in increased expression of ABCC4 mRNA (PMID 34057650)
- [the compound results in increased abundance of Particulate Matter] which results in increased expression of ABHD2A mRNA (PMID 34057650)
- [the compound results in increased abundance of Particulate Matter] which results in increased expression of ABHD4 mRNA (PMID 34057650)
- [the compound results in increased abundance of Particulate Matter] which results in decreased expression of ABI2B protein (PMID 34057650)
- [the compound results in increased abundance of Particulate Matter] which results in increased expression of ABRAB mRNA (PMID 34057650)
- [the compound results in increased abundance of Particulate Matter] which results in decreased expression of ACADSB protein (PMID 34057650)
- [the compound results in increased abundance of Particulate Matter] which results in decreased expression of ACANA protein (PMID 34057650)
- [the compound results in increased abundance of Particulate Matter] which results in decreased expression of ACBD6 protein (PMID 34057650)
- [the compound results in increased abundance of Particulate Matter] which results in decreased expression of ACBD7 protein (PMID 34057650)
- [the compound results in increased abundance of Particulate Matter] which results in increased expression of ACE2 mRNA (PMID 34057650)
- [the compound results in increased abundance of Particulate Matter] which results in decreased expression of ACER1 mRNA (PMID 34057650)
- [the compound results in increased abundance of Particulate Matter] which results in increased expression of ACOT16 mRNA (PMID 34057650)
- [the compound results in increased abundance of Particulate Matter] which results in increased expression of ACOT17 protein (PMID 34057650)
- [the compound results in increased abundance of Particulate Matter] which results in increased expression of ACOT18 protein (PMID 34057650)
- [the compound results in increased abundance of Particulate Matter] which results in increased expression of ACP5B mRNA (PMID 34057650)
- [the compound results in increased abundance of Particulate Matter] which results in increased expression of ACSL1B protein (PMID 34057650)
- [the compound results in increased abundance of Particulate Matter] which results in increased expression of ACSS2L mRNA (PMID 34057650)
- [the compound results in increased abundance of Particulate Matter] which results in decreased expression of ACTA1B protein (PMID 34057650)
- [the compound results in increased abundance of Particulate Matter] which results in increased expression of ACTA2 protein (PMID 34057650)
- [the compound results in increased abundance of Particulate Matter] which results in increased expression of ACTC1B mRNA (PMID 36371460)
- [the compound results in increased abundance of Particulate Matter] which results in decreased expression of ACYP1 protein (PMID 34057650)
- [the compound results in increased abundance of Particulate Matter] which results in increased expression of ADGRE5B.3 protein (PMID 34057650)
- [the compound results in increased abundance of Particulate Matter] which results in decreased expression of ADH8B protein (PMID 34057650)
- [the compound results in increased abundance of Particulate Matter] which results in increased expression of ADPRM mRNA (PMID 34057650)
- [the compound results in increased abundance of Particulate Matter] which results in increased expression of ADRB1 mRNA (PMID 34057650)
- [the compound results in increased abundance of Particulate Matter] which results in increased expression of ADSL protein (PMID 34057650)
- [the compound results in increased abundance of Particulate Matter] which results in decreased expression of AEP1 protein (PMID 34057650)
- [the compound results in increased abundance of Particulate Matter] which results in decreased expression of AFTPHA protein (PMID 34057650)
- [the compound results in increased abundance of Particulate Matter] which results in increased expression of AGR2 mRNA (PMID 36371460)
- [the compound results in increased abundance of Particulate Matter] which results in decreased expression of AGT mRNA (PMID 34057650)
- [the compound results in increased abundance of Particulate Matter] which results in increased expression of AGXTB mRNA (PMID 36371460)
- [the compound results in increased abundance of Particulate Matter] which results in decreased expression of AHR1B mRNA (PMID 34057650)
- [the compound results in increased abundance of Particulate Matter] which results in increased expression of AHR2 mRNA (PMID 34057650)
- [the compound results in increased abundance of Particulate Matter] which results in increased expression of AHRRA mRNA (PMID 34057650)
- [the compound results in increased abundance of Particulate Matter] which results in increased expression of AHRRB mRNA (PMID 34057650)
- [the compound results in increased abundance of Particulate Matter] which results in increased expression of AHSA1A mRNA (PMID 34057650)
- [the compound results in increased abundance of Particulate Matter] which results in increased expression of AIFM4 mRNA (PMID 34057650)
- [the compound results in increased abundance of Particulate Matter] which results in increased expression of AIFM4 protein (PMID 34057650)
- [the compound results in increased abundance of Particulate Matter] which results in increased expression of ALAS1 mRNA (PMID 36371460)
- [the compound results in increased abundance of Particulate Matter] which results in decreased expression of ALDOB mRNA (PMID 36371460)
- [the compound results in increased abundance of Particulate Matter] which results in decreased expression of ALDOCA protein (PMID 34057650)
- [the compound results in increased abundance of Particulate Matter] which results in decreased expression of ALDOCB mRNA (PMID 36371460)
- [the compound results in increased abundance of Particulate Matter] which results in decreased expression of AMY2A protein (PMID 34057650)
- [the compound results in increased abundance of Particulate Matter] which results in increased expression of AMY2A mRNA (PMID 34057650, 36371460)
- [the compound results in increased abundance of Particulate Matter] which results in increased expression of AMY2AL2 mRNA (PMID 34057650, 36371460)
- [the compound results in increased abundance of Particulate Matter] which results in increased expression of AND2 mRNA (PMID 36371460)
- [the compound results in increased abundance of Particulate Matter] which results in increased expression of ANGPT2A mRNA (PMID 34057650)
- [the compound results in increased abundance of Particulate Matter] which results in decreased expression of ANK1B protein (PMID 34057650)
- [the compound results in increased abundance of Particulate Matter] which results in increased expression of ANO10 protein (PMID 34057650)
- [the compound results in increased abundance of Particulate Matter] which results in decreased expression of ANO9A mRNA (PMID 34057650)
- [the compound results in increased abundance of Particulate Matter] which results in decreased expression of ANP32A protein (PMID 34057650)
- [the compound results in increased abundance of Particulate Matter] which results in decreased expression of ANXA1B protein (PMID 34057650)
- [the compound results in increased abundance of Particulate Matter] which results in decreased expression of ANXA1C protein (PMID 34057650)
- [the compound results in increased abundance of Particulate Matter] which results in decreased expression of ANXA2B protein (PMID 34057650)
- [the compound results in increased abundance of Particulate Matter] which results in decreased expression of ANXA3A protein (PMID 34057650)
- [the compound results in increased abundance of Particulate Matter] which results in increased expression of ANXA4 mRNA (PMID 34057650)
- [the compound results in increased abundance of Particulate Matter] which results in increased expression of APELA mRNA (PMID 34057650)
- [the compound results in increased abundance of Particulate Matter] which results in decreased expression of APOA1A mRNA (PMID 34057650)
- [the compound results in increased abundance of Particulate Matter] which results in increased expression of APOA1A mRNA (PMID 36371460)
- [the compound results in increased abundance of Particulate Matter] which results in decreased expression of APOA1B mRNA (PMID 36371460)
- [the compound results in increased abundance of Particulate Matter] which results in increased expression of APOA4B.1 mRNA (PMID 36371460)
- [the compound results in increased abundance of Particulate Matter] which results in decreased expression of APOBB.2 protein (PMID 34057650)
- [the compound results in increased abundance of Particulate Matter] which results in decreased expression of APOC1 mRNA (PMID 36371460)
- [the compound results in increased abundance of Particulate Matter] which results in increased expression of APODA.2 mRNA (PMID 36371460)
- [the compound results in increased abundance of Particulate Matter] which results in increased expression of APOEA protein (PMID 34057650)
- [the compound results in increased abundance of Particulate Matter] which results in increased expression of APOEB mRNA (PMID 36371460)
- [the compound results in increased abundance of Particulate Matter] which results in increased expression of APOEB protein (PMID 34057650)
- [the compound results in increased abundance of Particulate Matter] which results in increased expression of AQP3B mRNA (PMID 34057650)
- [the compound results in increased abundance of Particulate Matter] which results in increased expression of AQP8A.1 mRNA (PMID 34057650)
- [the compound results in increased abundance of Particulate Matter] which results in increased expression of ARF4B mRNA (PMID 34057650)
- [the compound results in increased abundance of Particulate Matter] which results in increased expression of ARHGAP17A mRNA (PMID 34057650)
- [the compound results in increased abundance of Particulate Matter] which results in decreased expression of ARHGAP27L protein (PMID 34057650)
- [the compound results in increased abundance of Particulate Matter] which results in decreased expression of ARHGEF11 protein (PMID 34057650)
- [the compound results in increased abundance of Particulate Matter] which results in increased expression of ARL11 mRNA (PMID 34057650)
- [the compound results in increased abundance of Particulate Matter] which results in decreased expression of ARL13A mRNA (PMID 34057650)
- [the compound results in increased abundance of Particulate Matter] which results in decreased expression of ARL3B protein (PMID 34057650)
- [the compound results in increased abundance of Particulate Matter] which results in decreased expression of ARL3L1 protein (PMID 34057650)
- [the compound results in increased abundance of Particulate Matter] which results in decreased expression of ARL3L2 protein (PMID 34057650)
- [the compound results in increased abundance of Particulate Matter] which results in decreased expression of ARL6 protein (PMID 34057650)
- [the compound results in increased abundance of Particulate Matter] which results in increased expression of ARPP19B mRNA (PMID 34057650)
- [the compound results in increased abundance of Particulate Matter] which results in decreased expression of ARR3A protein (PMID 34057650)
- [the compound results in increased abundance of Particulate Matter] which results in decreased expression of ARR3B protein (PMID 34057650)
- [the compound results in increased abundance of Particulate Matter] which results in increased expression of ASIP1 mRNA (PMID 34057650)
- [the compound results in increased abundance of Particulate Matter] which results in increased expression of ATL3 protein (PMID 34057650)
- [the compound results in increased abundance of Particulate Matter] which results in decreased expression of ATOH7 mRNA (PMID 34057650)
- [the compound results in increased abundance of Particulate Matter] which results in increased expression of ATOH8 mRNA (PMID 34057650)
- [the compound results in increased abundance of Particulate Matter] which results in increased expression of ATOX1 mRNA (PMID 34057650)
- [the compound results in increased abundance of Particulate Matter] which results in decreased expression of ATP1A1B mRNA (PMID 36371460)
- [the compound results in increased abundance of Particulate Matter] which results in decreased expression of ATP1B2B protein (PMID 34057650)
- [the compound results in increased abundance of Particulate Matter] which results in decreased expression of ATP1B3A protein (PMID 34057650)
- [the compound results in increased abundance of Particulate Matter] which results in increased expression of ATP2A1 mRNA (PMID 36371460)
- [the compound results in increased abundance of Particulate Matter] which results in decreased expression of ATP5F1D protein (PMID 34057650)
- [the compound results in increased abundance of Particulate Matter] which results in decreased expression of ATP5F1E mRNA (PMID 36371460)
- [the compound results in increased abundance of Particulate Matter] which results in decreased expression of ATP5L mRNA (PMID 36371460)
- [the compound results in increased abundance of Particulate Matter] which results in decreased expression of ATP5MEA protein (PMID 34057650)
- [the compound results in increased abundance of Particulate Matter] which results in decreased expression of ATP6V1AA protein (PMID 34057650)
- [the compound results in increased abundance of Particulate Matter] which results in decreased expression of ATP6V1E1B protein (PMID 34057650)
- [the compound results in increased abundance of Particulate Matter] which results in decreased expression of ATP6V1F protein (PMID 34057650)
- [the compound results in increased abundance of Particulate Matter] which results in increased expression of AVIL mRNA (PMID 34057650)
- [the compound results in increased abundance of Particulate Matter] which results in increased expression of B3GNT3.1 mRNA (PMID 34057650)
- [the compound results in increased abundance of Particulate Matter] which results in decreased expression of BAALCA mRNA (PMID 34057650)
- [the compound results in increased abundance of Particulate Matter] which results in decreased expression of BBS1 protein (PMID 34057650)
- [the compound results in increased abundance of Particulate Matter] which results in decreased expression of BBS2 protein (PMID 34057650)
- [the compound results in increased abundance of Particulate Matter] which results in decreased expression of BBS5 protein (PMID 34057650)
- [the compound results in increased abundance of Particulate Matter] which results in decreased expression of BBS7 protein (PMID 34057650)
- [the compound results in increased abundance of Particulate Matter] which results in decreased expression of BCL2B protein (PMID 34057650)
- [the compound results in increased abundance of Particulate Matter] which results in decreased expression of BCL7A protein (PMID 34057650)
- [the compound results in increased abundance of Particulate Matter] which results in decreased expression of BCO1 protein (PMID 34057650)
- [the compound results in increased abundance of Particulate Matter] which results in increased expression of BCO1L mRNA (PMID 34057650)
- [the compound results in increased abundance of Particulate Matter] which results in decreased expression of BCO2A protein (PMID 34057650)
- [the compound results in increased abundance of Particulate Matter] which results in increased expression of BET1L mRNA (PMID 34057650)
- [the compound results in increased abundance of Particulate Matter] which results in decreased expression of BFB mRNA (PMID 34057650)
- [the compound results in increased abundance of Particulate Matter] which results in decreased expression of BHLHE22 protein (PMID 34057650)
- [the compound results in increased abundance of Particulate Matter] which results in increased expression of BHLHE41 mRNA (PMID 34057650)
- [the compound results in increased abundance of Particulate Matter] which results in decreased expression of BIN2B protein (PMID 34057650)
- [the compound results in increased abundance of Particulate Matter] which results in increased expression of BLVRA mRNA (PMID 34057650)
- [the compound results in increased abundance of Particulate Matter] which results in decreased expression of BMP1B mRNA (PMID 34057650)
- [the compound results in increased abundance of Particulate Matter] which results in decreased expression of BMPR1AB protein (PMID 34057650)
- [the compound results in increased abundance of Particulate Matter] which results in increased expression of BRD7 protein (PMID 34057650)
- [the compound results in increased abundance of Particulate Matter] which results in decreased expression of BRK1 protein (PMID 34057650)
- [the compound results in increased abundance of Particulate Matter] which results in increased expression of BTC mRNA (PMID 34057650)
- [the compound results in increased abundance of Particulate Matter] which results in decreased expression of BTF3L4 protein (PMID 34057650)
- [the compound results in increased abundance of Particulate Matter] which results in decreased expression of BTG2 mRNA (PMID 34057650)
- [the compound results in increased abundance of Particulate Matter] which results in increased expression of BTR02 mRNA (PMID 34057650)
- [the compound results in increased abundance of Particulate Matter] which results in increased expression of C1QTNF1 mRNA (PMID 34057650)
- [the compound results in increased abundance of Particulate Matter] which results in decreased expression of C3A.1 mRNA (PMID 34057650)
- [the compound results in increased abundance of Particulate Matter] which results in decreased expression of C3A.2 mRNA (PMID 34057650)
- [the compound results in increased abundance of Particulate Matter] which results in decreased expression of C3A.3 mRNA (PMID 34057650)
- [the compound results in increased abundance of Particulate Matter] which results in decreased expression of C3A.6 mRNA (PMID 34057650)
- [the compound results in increased abundance of Particulate Matter] which results in decreased expression of C3B.1 protein (PMID 34057650)
- [the compound results in increased abundance of Particulate Matter] which results in increased expression of C4B protein (PMID 34057650)
- [the compound results in increased abundance of Particulate Matter] which results in decreased expression of C6AST4 protein (PMID 34057650)
- [the compound results in increased abundance of Particulate Matter] which results in increased expression of C6AST4 mRNA (PMID 34057650, 36371460)
- [the compound results in increased abundance of Particulate Matter] which results in decreased expression of C8A protein (PMID 34057650)
- [the compound results in increased abundance of Particulate Matter] which results in decreased expression of C8B protein (PMID 34057650)
- [the compound results in increased abundance of Particulate Matter] which results in decreased expression of C8G protein (PMID 34057650)
- [the compound results in increased abundance of Particulate Matter] which results in decreased expression of C9 mRNA (PMID 34057650)
- [the compound results in increased abundance of Particulate Matter] which results in decreased expression of CA15A protein (PMID 34057650)
- [the compound results in increased abundance of Particulate Matter] which results in increased expression of CA15C mRNA (PMID 34057650)
- [the compound results in increased abundance of Particulate Matter] which results in decreased expression of CA2 protein (PMID 34057650)
- [the compound results in increased abundance of Particulate Matter] which results in decreased expression of CA4B protein (PMID 34057650)
- [the compound results in increased abundance of Particulate Matter] which results in decreased expression of CA8 protein (PMID 34057650)
- [the compound results in increased abundance of Particulate Matter] which results in decreased expression of CALB1 protein (PMID 34057650)
- [the compound results in increased abundance of Particulate Matter] which results in decreased expression of CALB2B protein (PMID 34057650)
- [the compound results in increased abundance of Particulate Matter] which results in increased expression of CALCA mRNA (PMID 34057650)
- [the compound results in increased abundance of Particulate Matter] which results in decreased expression of CALM3A protein (PMID 34057650)
- [the compound results in increased abundance of Particulate Matter] which results in decreased expression of CAMK1A protein (PMID 34057650)
- [the compound results in increased abundance of Particulate Matter] which results in increased expression of CANT1B mRNA (PMID 34057650)
- [the compound results in increased abundance of Particulate Matter] which results in increased expression of CANT1B protein (PMID 34057650)
- [the compound results in increased abundance of Particulate Matter] which results in increased expression of CAPN12 mRNA (PMID 34057650)
- [the compound results in increased abundance of Particulate Matter] which results in increased expression of CAPN2L mRNA (PMID 34057650)
- [the compound results in increased abundance of Particulate Matter] which results in decreased expression of CAPN3A mRNA (PMID 34057650)
- [the compound results in increased abundance of Particulate Matter] which results in decreased expression of CAPNS1A protein (PMID 34057650)
- [the compound results in increased abundance of Particulate Matter] which results in decreased expression of CAPNS1B protein (PMID 34057650)
- [the compound results in increased abundance of Particulate Matter] which results in decreased expression of CARS1 protein (PMID 34057650)
- [the compound results in increased abundance of Particulate Matter] which results in increased expression of CART2 mRNA (PMID 34057650)
- [the compound results in increased abundance of Particulate Matter] which results in decreased expression of CASP3A protein (PMID 34057650)
- [the compound results in increased abundance of Particulate Matter] which results in increased expression of CASP3B mRNA (PMID 34057650)
- [the compound results in increased abundance of Particulate Matter] which results in increased expression of CASP3B protein (PMID 34057650)
- [the compound results in increased abundance of Particulate Matter] which results in increased expression of CASP6 mRNA (PMID 34057650)
- [the compound results in increased abundance of Particulate Matter] which results in increased expression of CASPB mRNA (PMID 36371460)
- [the compound results in increased abundance of Particulate Matter] which results in increased expression of CAT protein (PMID 34057650)
- [the compound results in increased abundance of Particulate Matter] which results in decreased expression of CAVIN2A protein (PMID 34057650)
- [the compound results in increased abundance of Particulate Matter] which results in increased expression of CBR1L protein (PMID 34057650)
- [the compound results in increased abundance of Particulate Matter] which results in decreased expression of CBX3A protein (PMID 34057650)
- [the compound results in increased abundance of Particulate Matter] which results in decreased expression of CBX5 protein (PMID 34057650)
- [the compound results in increased abundance of Particulate Matter] which results in increased expression of CBX7A mRNA (PMID 34057650)
- [the compound results in increased abundance of Particulate Matter] which results in decreased expression of CCDC12 protein (PMID 34057650)
- [the compound results in increased abundance of Particulate Matter] which results in increased expression of CCDC125 mRNA (PMID 34057650)
- [the compound results in increased abundance of Particulate Matter] which results in increased expression of CCDC127A mRNA (PMID 34057650)
- [the compound results in increased abundance of Particulate Matter] which results in decreased expression of CCDC136A protein (PMID 34057650)
- [the compound results in increased abundance of Particulate Matter] which results in increased expression of CCL20A.3 mRNA (PMID 36371460)
- [the compound results in increased abundance of Particulate Matter] which results in increased expression of CCL25B mRNA (PMID 34057650)
- [the compound results in increased abundance of Particulate Matter] which results in increased expression of CCL27A mRNA (PMID 34057650)
- [the compound results in increased abundance of Particulate Matter] which results in decreased expression of CCNB1 mRNA (PMID 34057650)
- [the compound results in increased abundance of Particulate Matter] which results in increased expression of CCND2B mRNA (PMID 34057650)
- [the compound results in increased abundance of Particulate Matter] which results in increased expression of CCR9A mRNA (PMID 34057650, 36371460)
- [the compound results in increased abundance of Particulate Matter] which results in decreased expression of CD74A mRNA (PMID 36371460)
- [the compound results in increased abundance of Particulate Matter] which results in decreased expression of CD81B mRNA (PMID 36371460)
- [the compound results in increased abundance of Particulate Matter] which results in increased expression of CDA mRNA (PMID 34057650)
- [the compound results in increased abundance of Particulate Matter] which results in decreased expression of CDC26 protein (PMID 34057650)
- [the compound results in increased abundance of Particulate Matter] which results in increased expression of CDKN1A mRNA (PMID 34057650)

Compound: Vehicle Emissions (MeSH D001335)
